MNXR154869: Biomass: cofactor pool

Reaction: Biomass metabolite: cofactors and ions [side 1] = BIOMASS [side 1] + 1.5013 1-O-(L-erythro-biopterin-2-yl)-a-glucose [side 1] + 0.0043 NADH [side 1] + 0.0214 (6R)-5,10-methylene-5,6,7,8-tetrahydrofolate [side 1] + 0.0214 (6S)-5,6,7,8-tetrahydrofolate [side 1] + 0.022 biotinyl-5'-AMP [side 1] + 0.0043 adenosylcob(III)alamin [side 1] + 0.0213 siroheme [side 1] + 0.0213 Fe(II)-heme o [side 1] + 0.0344 putrescine [side 1] + 0.0736 spermidine [side 1] + 0.0213 (6S)-5-methyl-5,6,7,8-tetrahydrofolate [side 1] + 0.0214 FAD [side 1] + 0.0169 phylloquinone [side 1] + 0.0096 undecaprenyl diphosphate [side 1] + 0.6518 Fe(2+) [side 1] + 0.6518 Fe(3+) [side 1] + 0.015 Plastoquinone [side 2] + 0.022 Lipoate (protein bound) [side 1] + 0.022 pyridoxal 5'-phosphate [side 1] + 0.0213 thiamine diphosphate [side 1] + 0.0001 Na(+) [side 1] + 0.0107 NADP(+) [side 1] + 0.016 CoA [side 1] + 0.032 NADPH [side 1] + 0.1708 NAD(+) [side 1] + 0.0013 K(+) [side 1]
Not balanced or not checked. Transport between compartments.

The same reaction in each source database:
- BiGG BIOMASS_COFACTORS (Biomass: cofactor pool): Biomass metabolite: cofactors and ions [cytosol] = BIOMASS [cytosol] + 0.0213 5-Methyltetrahydrofolate [cytosol] + 0.0043 Adenosylcobalamin [cytosol] + 0.016 Coenzyme A [cytosol] + 0.0214 Flavin adenine dinucleotide oxidized [cytosol] + 0.6518 Fe2+ mitochondria [cytosol] + 0.6518 Iron (Fe3+) [cytosol] + 0.0213 Heme O C49H56FeN4O5 [cytosol] + 0.0013 Potassium [cytosol] + 0.022 Lipoate (protein bound) [cytosol] + 0.0214 5,10-Methylenetetrahydrofolate [cytosol] + 0.0001 Sodium [cytosol] + 0.1708 Nicotinamide adenine dinucleotide [cytosol] + 0.0043 Nicotinamide adenine dinucleotide - reduced [cytosol] + 0.0107 Nicotinamide adenine dinucleotide phosphate [cytosol] + 0.032 Nicotinamide adenine dinucleotide phosphate - reduced [cytosol] + 0.0344 Putrescine [cytosol] + 0.022 Pyridoxal 5'-phosphate [cytosol] + 0.0213 Siroheme C42H36FeN4O16 [cytosol] + 0.0736 Spermidine [cytosol] + 0.0214 5,6,7,8-Tetrahydrofolate [cytosol] + 0.0213 Thiamine diphosphate [cytosol] + 0.0096 Undecaprenyl diphosphate [cytosol] + 0.022 Biotinyl 5  AMP C20H27N7O9PS [cytosol] + 0.0169 Phylloquinone [cytosol] + 0.015 Plastoquinone [um] + 1.5013 1-O-(L-erythro-biopterin-2-yl)-a-glucose [cytosol]
